Increase, Oxygen-evolving complex damage
Key event 1865, AOP-Wiki

Level of organisation: Molecular
Downstream events: Decrease, Photosystem II efficiency

Part of:
- Oxygen-evolving complex damage leading to population decline via inhibition of photosynthesis (AOP 389, as molecular initiating event)